pdhb (ZFIN:ZDB-GENE-040426-2173)
Organism: Danio rerio
Type: Gene Ontology causal activity model

Annotated activities:
- pdhb acts causally upstream of or within pigmentation [PMID 9007256]